GTPBP4: innate immunity interactions
Curated in InnateDB. Organism: Homo sapiens.

- Complex of 13 interactors (physical association). anti tag coimmunoprecipitation, epithelial cell, embryonic kidney cell line, PMID 21903422
- Complex of 37 interactors (physical association). anti tag coimmunoprecipitation, epithelial cell, embryonic kidney cell line, PMID 21903422
- GTPBP4 interacts with EGR1 (physical association; GTPBP4 dna). chromatin immunoprecipitation assay, prostate cancer cell line, PMID 19032775
- RNF2 interacts with GTPBP4 (physical association). anti bait coimmunoprecipitation, epithelial cell, prostate gland, PMID 24457600; affinity chromatography technology, PMID 24457600
- SUZ12 interacts with GTPBP4 (physical association). anti bait coimmunoprecipitation, epithelial cell, prostate gland, PMID 24457600; affinity chromatography technology, PMID 24457600
- ZRSR2 interacts with GTPBP4 (physical association). anti tag coimmunoprecipitation, epithelial cell, embryonic kidney cell line, PMID 26186194